Left side:
- decanoyl-CoA [decanoyl-CoA(4−)]: CHEBI:61430; formula C31H50N7O17P3S, charge -4; SMILES CCCCCCCCCC(=O)SCCNC(=O)CCNC(=O)[C@H](O)C(C)(C)COP(=O)([O-])OP(=O)([O-])OC[C@H]1O[C@@H](n2cnc3c(N)ncnc32)[C@H](O)[C@@H]1OP(=O)([O-])[O-]
- H2O [water]: CHEBI:15377; formula H2O, charge 0; SMILES O
Right side:
- decanoyl-4'-phosphopantetheine [S-decanoyl-4'-phosphopantetheine(2−)]: CHEBI:132014; formula C21H39N2O8PS, charge -2; SMILES CCCCCCCCCC(=O)SCCNC(=O)CCNC(=O)[C@H](O)C(C)(C)COP(=O)([O-])[O-]
- adenosine 3',5'-bisphosphate [adenosine 3',5'-bismonophosphate(4−)]: CHEBI:58343; formula C10H11N5O10P2, charge -4; SMILES Nc1ncnc2c1ncn2[C@@H]1O[C@H](COP(=O)([O-])[O-])[C@@H](OP(=O)([O-])[O-])[C@H]1O
- 2 x H(+) [hydron]: CHEBI:15378; formula H, charge 1; SMILES [H+]
Reaction SMILES (left to right): CCCCCCCCCC(=O)SCCNC(=O)CCNC(=O)[C@H](O)C(C)(C)COP(=O)([O-])OP(=O)([O-])OC[C@H]1O[C@@H](N2C=NC3=C(N)N=CN=C32)[C@H](O)[C@@H]1OP(=O)([O-])[O-].[H]O[H]>>CCCCCCCCCC(=O)SCCNC(=O)CCNC(=O)[C@H](O)C(C)(C)COP(=O)([O-])[O-].NC1=NC=NC2=C1N=CN2[C@@H]1O[C@H](COP(=O)([O-])[O-])[C@@H](OP(=O)([O-])[O-])[C@H]1O.[H+].[H+]
Status: approved, chemically balanced.

Enzymes curated in Swiss-Prot (2 proteins, 2 organisms):
- Mus musculus (Mouse): Nudt7, Peroxisomal coenzyme A diphosphatase NUDT7 (Q99P30; physiological direction left-to-right; experimental; PMID:18799520)
- Homo sapiens (Human): NUDT7, Peroxisomal coenzyme A diphosphatase NUDT7 (P0C024; physiological direction left-to-right; by similarity)

Literature: PMID:18799520

These participants make up RHEA:50020: decanoyl-CoA + H2O = decanoyl-4'-phosphopantetheine + adenosine 3',5'-bisphosphate + 2 H(+)
Gene Ontology function: GO:0010945 coenzyme A diphosphatase activity
Specific form of: an acyl-CoA + H2O = an acyl-4'-phosphopantetheine + adenosine 3',5'-bisphosphate + 2 H(+) (RHEA:50044)
